SLC16A1 (solute carrier family 16, member 1 (monocarboxylic acid transporter 1))
Signalling relations curated in SPIKE. Organism: Homo sapiens.

- Upstream: MYC activates (+) SLC16A1 by transcription regulation. MYC putative target genes [Zeller 2006, PMID 17093053]
- Interacts with: AP1S1 (Y2H) [PMID 17145710, 17353931]; DEGS1 (Y2H) [PMID 17145710, 17353931]; TSC22D1 (Y2H) [PMID 17145710]; SERINC3 (Y2H) [PMID 17145710, 17353931]; TRAF6 (Y2H) [PMID 17145710]